MNXR136734: carboxylesterase

Reaction: irinotecan = SN-38
Not balanced or not checked.
EC numbers: 3.1.1.1 (carboxylesterase)

The same reaction in each source database:
- ModelSEED rxn11783: Irinotecan = SN-38
